Compound: 2-(Glutathione-S-yl)-hydroquinone
KEGG compound C21563

Reactions:
2-(Glutathione-S-yl)-hydroquinone + Glutathione <=> Glutathione disulfide + Hydroquinone (R11659, EC 1.8.5.7)
